mycemycin C, mycemycin A, mycemycin B biosynthetic gene cluster from Streptomyces olivaceus (MIBiG BGC0002443)

Organism: Streptomyces olivaceus (NCBI taxon 47716)
Biosynthetic class: PKS
Locus: MG837055.1, positions 1-32300. Evidence linking the locus to the compound: Heterologous expression
Annotation: completeness unknown, quality questionable.

Compounds
mycemycin C: SMILES CC1=C(C=C(C2=C1OC3=C(C=C(C=C3)Cl)C(=O)N2)C(=O)OC)Cl; database ids npatlas:NPA014370
mycemycin A: SMILES COC(=O)C1=C2C(=CC=C1)OC3=CC=CC=C3C(=O)N2; database ids npatlas:NPA002608
mycemycin B: SMILES COC(=O)C1=C2C(=CC=C1)OC3=C(C=C(C=C3)Cl)C(=O)N2; database ids npatlas:NPA019900

Genes, in cluster order
AVR52602.1 (231 aa, - strand): hypothetical protein
AVR52603.1 (78 aa, - strand): hypothetical protein
mymA (AVR52604.1; 454 aa, + strand): salicylate synthase. predicted role: biosynthetic, additional; domains SalSyn
mymB (AVR52605.1; 351 aa, - strand): methyltransferase. predicted role: biosynthetic, additional
mymC (AVR52606.1; 269 aa, - strand): tryptophan 2, 3-dioxygenase
mymD (AVR52607.1; 513 aa, - strand): amidohydrolase
mymE (AVR52608.1; 82 aa, - strand): phosphopantetheine-binding protein. predicted role: biosynthetic, additional; domain order PP-binding
mymF (AVR52609.1; 547 aa, - strand): AMP-dependent synthetase. predicted role: biosynthetic, additional; domain order AMP-binding
mymG (AVR52610.1; 339 aa, - strand): 3-oxoacyl-ACP synthase. predicted role: biosynthetic; domains ksIII
mymH (AVR52611.1; 220 aa, - strand): hypothetical protein
mymI (AVR52612.1; 354 aa, - strand): 3-deoxy-7-phosphoheptulonate synthase
mymJ (AVR52613.1; 281 aa, - strand): SAM-dependent methyltransferase
mymR1 (AVR52614.1; 329 aa, + strand): Lrp/AsnC family transcriptional regulator. predicted role: regulatory
mymK (AVR52615.1; 563 aa, + strand): multidrug MFS transporter. predicted role: transport
mymL (AVR52616.1; 294 aa, - strand): alpha/beta hydrolase. predicted role: biosynthetic, additional
mymR2 (AVR52617.1; 1072 aa, - strand): SARP family transcriptional regulator. predicted role: regulatory
mymM (AVR52618.1; 511 aa, - strand): tryptophan halogenase. predicted role: biosynthetic, additional; domains Trp_halogenase, DAO
mymN (AVR52619.1; 464 aa, - strand): sodium/hydrogen exchanger family. predicted role: transport
mymO (AVR52620.1; 175 aa, - strand): flavin reductase. predicted role: biosynthetic, additional
mymP (AVR52621.1; 530 aa, - strand): tryptophan halogenase. predicted role: biosynthetic, additional; domains Trp_halogenase
mymQ (AVR52622.1; 411 aa, - strand): kynureninase. predicted role: biosynthetic, additional; domain order Aminotran_5
mymR3 (AVR52623.1; 691 aa, - strand): SARP family transcriptional regulator. predicted role: regulatory
AVR52624.1 (38 aa, - strand): hypothetical protein

References: PMID 29558441